Organism: Homo sapiens

Regulation collected from pathway and interaction resources:
1. Signalling regulators without a cited paper, each activates [this gene product]: FOXA2, NF1, PPARA [Wang]
2. Signalling regulators without a cited paper, each inhibits [this gene product]: INS [Wang]
3. NFIC (Nuclear factor 1 C-type) induces transcription of [this gene product] [RegNetwork, TRED, TRRUST, DoRothEA confidence A; PMID 15123725]
4. PPARA (Peroxisome proliferator-activated receptor alpha) induces transcription of [this gene product] [ExTRI, NTNU.Curated; PMID 19289130]
5. Binding partners, no direction known: [this gene product] [HuRI, IntAct; PMID 25416956, 32296183]; CDC73 [HINT, InnateDB, IntAct; PMID 25910212, 25416956, 31515488]; DUSP19 [HINT, HuRI, InnateDB, IntAct; PMID 33961781, 25416956, 21516116, 32296183]; EP400 [InnateDB, IntAct; PMID 25416956, 21516116]; KLHL35 [InnateDB, IntAct; PMID 25416956, 32814053]; LONRF1 [InnateDB, IntAct; PMID 25416956, 32296183]; POLDIP2 [InnateDB, IntAct; PMID 25416956, 21516116]; PPL [HuRI, InnateDB, IntAct; PMID 25416956, 32296183]; RTL8B [HuRI, InnateDB, IntAct; PMID 25416956, 32296183]; TEKT4 [HuRI, InnateDB, IntAct; PMID 25416956, 32296183]; TMSB10 [HuRI, InnateDB, IntAct; PMID 25416956, 32296183]; ZMAT1 [HuRI, InnateDB; PMID 25416956]; ZNF175 [HuRI, InnateDB, IntAct; PMID 25416956, 32296183]; ZNF564 [HuRI, IntAct; PMID 25416956, 32296183]

Intercellular roles and location: intracellular

Target: ALAS1
Identifier: P13196
Protein name: 5-aminolevulinate synthase, non-specific, mitochondrial